Phenanthrene degradation pathway (EAWAG Biocatalysis/Biodegradation Database)

Polycyclic aromatic hydrocarbons (PAHs) such as phenanthrene are commonly found as pollutants in soils, estuarine waters and sediments, and other terrestrial and aquatic sites. Although phenanthrene is not mutagenic or carcinogenic, it has been shown to be toxic to marine diatoms, gastropods, mussels, crustaceans, and fish. Phenanthrene is a tricyclic aromatic hydrocarbon. Since it is the smallest aromatic hydrocarbon to have a "bay-region" and a "K-region", phenanthrene is often used as a model substrate for studies on metabolism of carcinogenic PAHs.
Phenanthrene is degraded by some soil bacteria through one of two different routes. In one route,1-hydroxy-2-naphthoic acid is oxidized to 1,2-dihydroxynaphthalene, which is further degraded via the Naphthalene Pathway to salicylate which can be further metabolized. In the other pathway, the ring of 1-hydroxy-2-naphthoic acid is cleaved and further metabolized via the Phthalate Pathway. It has been demonstrated that naphthalene and phenanthrene share a common upper metabolic pathway (Kiyohara H, et al. 1994).
In addition, the metabolism of phenanthrene by Streptomyces flavovirens and the marine cyanobacterium Agmenellum quadruplicatum PR-6 is more similar to that reported in mammalian and fungal enzyme systems than those catalyzed by bacteria. Both oxidize phenanthrene to phenanthrene trans-9,10-dihydrodiol via a monooxygenase-epoxide hydrolase-catalyzed reaction rather than by a dioxygenase. The metabolic formation of 1-methoxyphenanthrene from phenanthrene was first reported in Synechococcus sp. PR-6. This organism may detoxify other 1-phenanthrols. The metabolic fate of 1-methoxyphenanthrene in Synechococcus sp. PR-6 remains to be elucidated.
Fungi also can metabolize phenanthrene by utilizing monooxygenases and epoxide hydrolases. The fungal metabolic pathways of phenanthrene (9S,10S) also involve oxidative attack at the "K-region" of phenanthrene.
The following is a text-format Phenanthrene pathway map. Organisms which can initiate the pathway are given, but other organisms may also carry out later steps. Follow the links for more information on compounds or reactions.
|----------------------------------------| |-----------------------------------------------------------------|
Organisms known to start this pathway: Aeromonas sp. s45p1; Pseudomonas sp. s47p1; Pseudomonas sp. s7k5; Streptomyces flavovirens; Synechococcus sp. PR-6.

Reactions in order from the starting compound:
1. phenanthrene 3,4-dioxygenase (EC 1.14.12.-): Phenanthrene + NADH + H+ + O2 => cis-3,4-Dihydroxy-3,4-dihydrophenanthrene + NAD+; rule bt0367: vic-unsubstituted Aromatic to vic-Dihydrodihydroxyaromatic; reference: Kiyohara H, Torigoe S, Kaida N, Asaki T, Iida T, Hayashi H, Takizawa N. J Bacteriol (1994) 176(8): 2439-43.
2. phenanthrene 1,2-monooxygenase (EC 1.14.13.-): Phenanthrene + O2 + NADH + H+ => Phenanthrene-1,2-oxide + H2O + NAD+; reference: Narro ML, Cerniglia CE, Van Baalen C, Gibson DT. Appl Environ Microbiol (1992) 58(4): 1351-9.
3. phenanthrene 9,10-monooxygenase (EC 1.14.13.-): Phenanthrene + O2 + NADH + H+ => Phenanthrene-9,10-oxide + H2O + NAD+; reference: Narro ML, Cerniglia CE, Van Baalen C, Gibson DT. Appl Environ Microbiol (1992) 58(4): 1351-9.
4. phenanthrene 1,2-monooxygenase (EC 1.14.13.-): Phenanthrene + O2 + NADH+ + H+ => 1-Phenanthrol + H2O + NAD+; rule bt0124: 1-unsubstituted Phenanthrenoid to 1-Phenanthrol derivative; reference: Narro ML, Cerniglia CE, Van Baalen C, Gibson DT. Appl Environ Microbiol (1992) 58(4): 1351-9.
5. cis-3,4-dihydroxy-3,4-dihydrophenanthrene dehydrogenase (EC 1.3.1.49): cis-3,4-Dihydroxy-3,4-dihydrophenanthrene + NAD+ => 3,4-Dihydroxyphenanthrene + NADH + H+; rule bt0255: vic-Dihydrodihydroxyaromatic to vic-Dihydroxyaromatic; reference: Kiyohara H, Torigoe S, Kaida N, Asaki T, Iida T, Hayashi H, Takizawa N. J Bacteriol (1994) 176(8): 2439-43.
6. no enzyme named: Phenanthrene-1,2-oxide => 1-Phenanthrol; rule bt0257: Cyclic 1,2-epoxide to 1-Hydroxyaromatic; reference: Narro ML, Cerniglia CE, Van Baalen C, Gibson DT. Appl Environ Microbiol (1992) 58(4): 1351-9.
7. phenanthrene-9,10-epoxide hydrolase (9S,10S-forming) (EC 3.3.2.-): Phenanthrene-9,10-oxide + H2O => trans-9(S),10(S)-Dihydrodiolphenanthrene; rule bt0050: Epoxide to Glycol; reference: Narro ML, Cerniglia CE, Van Baalen C, Gibson DT. Appl Environ Microbiol (1992) 58(4): 1351-9.
8. no enzyme named: Phenanthrene-9,10-oxide => 9-Phenanthrol; rule bt0257: Cyclic 1,2-epoxide to 1-Hydroxyaromatic; reference: Sutherland JB, Freeman JP, Selby AL, Fu PP, Miller DW, Cerniglia CE. Arch Microbiol (1990) 154(3): 260-6.
9. 1-phenanthrol methyltransferase (EC 2.1.1.-): 1-Phenanthrol + X-CH3 => 1-Methoxyphenanthrene + X; reference: Narro ML, Cerniglia CE, Van Baalen C, Gibson DT. Appl Environ Microbiol (1992) 58(4): 1351-9.
10. 3,4-dihydroxyphenanthrene dioxygenase (EC 1.13.11.-): 3,4-Dihydroxyphenanthrene + O2 => 2-Hydroxy-2H-benzo[h]chromene-2-carboxylate + H+; reference: Kiyohara H, Torigoe S, Kaida N, Asaki T, Iida T, Hayashi H, Takizawa N. J Bacteriol (1994) 176(8): 2439-43.
11. no enzyme named: trans-9(S),10(S)-Dihydrodiolphenanthrene => 9-Phenanthrol + H2O; reference: Sutherland JB, Freeman JP, Selby AL, Fu PP, Miller DW, Cerniglia CE. Arch Microbiol (1990) 154(3): 260-6.
12. 2-hydroxy-2H-benzo[h]chromene-2-carboxylate isomerase (EC 5.3.99.-): 2-Hydroxy-2H-benzo[h]chromene-2-carboxylate => trans-4-(1'-Hydroxynaphth-2'-yl)-2-oxobut-3-enoate; reference: Kiyohara H, Torigoe S, Kaida N, Asaki T, Iida T, Hayashi H, Takizawa N. J Bacteriol (1994) 176(8): 2439-43.
13. trans-4-(1'-hydroxynaphth-2'-yl)-2-oxobut-3-enoate hydratase-aldolase (EC 4.1.2.-): trans-4-(1'-Hydroxynaphth-2'-yl)-2-oxobut-3-enoate + H2O => 1-Hydroxy-2-naphthaldehyde + Pyruvate; reference: Kiyohara H, Torigoe S, Kaida N, Asaki T, Iida T, Hayashi H, Takizawa N. J Bacteriol (1994) 176(8): 2439-43.
14. 1-hydroxy-2-naphthaldehyde dehydrogenase (EC 1.2.1.-): 1-Hydroxy-2-naphthaldehyde + NAD+ + H2O => 1-Hydroxy-2-naphthoate + NADH + H+; rule bt0003: Aldehyde to Carboxylate; reference: Kiyohara H, Torigoe S, Kaida N, Asaki T, Iida T, Hayashi H, Takizawa N. J Bacteriol (1994) 176(8): 2439-43.
15. 1-hydroxy-2-naphthoate dioxygenase (EC 1.13.11.38): 1-Hydroxy-2-naphthoate + O2 => trans-2'-Carboxybenzalpyruvate + H+; rule bt0184: 2-Hydroxy-5-nitrobenzoate derivative to 4-Nitro-6-oxohepta-2,4-dienedioate derivative; reference: Adachi K, Iwabuchi T, Sano H, Harayama S. J Bacteriol (1999) 181(3): 757-63.
16. 1-hydroxy-2-naphthoate hydroxylase (EC 1.14.13.-): 1-Hydroxy-2-naphthoate + O2 + NAD(P)H + 2H+ => 1,2-Dihydroxynaphthalene + NAD(P)+ + H2O + CO2; rule bt0060: vic-Hydroxycarboxyaromatic to Catechol derivative; reference: Kiyohara H, Torigoe S, Kaida N, Asaki T, Iida T, Hayashi H, Takizawa N. J Bacteriol (1994) 176(8): 2439-43.
17. cis-2'-carboxybenzalpyruvate hydratase-aldolase (EC 4.1.2.34): trans-2'-Carboxybenzalpyruvate + H2O => Pyruvate + 2-Carboxybenzaldehyde; rule bt0345: 2-Oxo-3-enoate-4-Carboxyaromatic to 2-Carboxybenzaldehyde derivative; reference: Kiyohara H, Torigoe S, Kaida N, Asaki T, Iida T, Hayashi H, Takizawa N. J Bacteriol (1994) 176(8): 2439-43.
18. 2-carboxybenzaldehyde dehydrogenase (EC 1.2.1.-): 2-Carboxybenzaldehyde + NAD+ + H2O => Phthalate + NADH + 2H+; rule bt0003: Aldehyde to Carboxylate; reference: Kiyohara H, Torigoe S, Kaida N, Asaki T, Iida T, Hayashi H, Takizawa N. J Bacteriol (1994) 176(8): 2439-43.
Shares reactions with the pathways: Phenanthrene (fungal 9R,10R); Phenanthrene (fungal 9S,10S).

Text map:
                   Phenanthrene                         Phenanthrene                      Phenanthrene
                Aeromonas sp. s45p1                 Marine Cyanobacterium            Streptomyces flavovirens
                  Pseudomonas sp.                   Synechococcus sp. PR-6                      |
                     s47p1,s7k5                               |                                 |
                         |                                    |                                 |
                         |               +--   from the       |                                 |
                         |               | Phenanthrene fungal|                                 |
                         |               | (9S,10S&9R,10R)    |                                 |
                         |               |     Pathway        |                                 |
                         | phenanthrene  |                    |                                 |
                         | dioxygenase   |    +---------------+---------------+                 |
                         |               |    |               |               |                 |
                         v               |    | phenanthrene  |               | phenanthrene    |
                cis-3,4-Dihydroxy-       |    | 1,2-          |               | 9,10-           |
                    3,4-dihydro-         |    | monooxygenase |               | monooxygenase   |
                   phenanthrene          v    v               |               v                 |
                         |             [Phenanthrene-         |        [Phenanthrene-           |
                         |                1,2-oxide]          |          9,10-oxide] <--------+ |
                         |                    |               |               |               | |
                         | cis-3,4-           |               |               |               | |
                         | dihydroxy-         |               | phenanthrene  | phenanthrene- | |
                         | 3,4-dihydro-       | rapid         | 1,2-          | 9,10-         | |
                         | phenanthrene       | isomerization | monooxygenase | epoxide       | |
                         | dehydrogenase      |(non-enzymatic)|               | hydrolase     | |
                         |                    |          +----+               |               | |
                         |                    |          |                    v               | |
   from the              v                    |          |               trans-9,10-          | |
Pyrene Pathway --> 3,4-Dihydroxy-             v          |               Dihydrodiol-         | |
                   phenanthrene        [1-Phenanthrol] <-+----------+    phenanthrene         | |
                         |                    |                     |                         | |
                         |                    |                     |                         | |
                         |                    |                     +-------------------------+ |
                         | 3,4-dihydroxy-     | 1-phenanthrol       |          +----------------+
                         | phenanthrene       | methyltransferase   |          |
                         | dioxygenase        |                     |          | phenanthrene
                         |                    |                     |          | 9,10-
                         |                    |                     |          | monooxygenase
                         |                    v                     |          |                                     from the
                         |               1-Methoxy-                  |   [Phenanthrene- -----> 9-Phenanthrol <--- Phenanthrene fungal
                         v              phenanthrene                +-->  9,10-oxide]    A          ^            (9S,10S&9R,10R)
                   2-Hydroxy-2H-                                    |          |                    |                Pathway
                benzo[h]chromene-                                   |          |                    |
                   2-carboxylate                                 from the      | phenanthrene-      |
                        ^ |                                Phenanthrene fungal | 9,10-              |
                        | | 2-hydroxy-2H-                   (9S,10S&9R,10R)    | epoxide            | B
                        | | benzo[h]chromene-                   Pathway        | hydrolase          |
                        | | 2-carboxylate                                      |                    |
                        | | isomerase                                          |                    |
                        | v                                                    v                    |
                      trans-4-                                            trans-9,10-               |
               (1'-Hydroxynaphth-2'-yl)-                                  Dihydrodiol- -------------+
                  2-oxobut-3-enoate                                       phenanthrene
                         |
                         | trans-4-
                         | (1'-hydroxynaphth-2'-yl)-
                         | 2-oxobut-3-enoate
                         | hydratase-aldolase
                         |
                         v
             1-Hydroxy-  +  Pyruvate --------> Intermediary Metabolism (KEGG)
          2-naphthaldehyde
                 |
                 |
                 | 1-hydroxy-
                 | 2-naphthaldehyde
                 | dehydrogenase
                 |
                 v
            1-Hydroxy-  only in Pseudomonas sp.
            2-naphthoate --------------------+
                 |                           |
                 |                           |
                 |                           |
                 | 1-hydroxy-                | 1-hydroxy-
                 | 2-naphthoate              | 2-naphthoate
                 | 1,2-dioxygenase           | hydroxylase
                 |                           |
                 |                           |
                 v                           v
             trans-2'-           1,2-Dihydroxynaphthalene ------------->      to the
              Carboxy-                                                    Naphthalene Pathway
          benzalpyruvate
                 |
                 |
                 | trans-2'-
                 | carboxy-
                 | benzalpyruvate
                 | aldolase
                 |
                 |
                 |
                 v
             2-Carboxy-  + Pyruvate -----> Intermediary Metabolism (KEGG)
            benzaldehyde
                 |
                 | 2-carboxybenzaldehyde
                 | dehydrogenase
                 |
                 v
            o-Phthalate
                 |
                 |
                 |
                 |
                 v
               to the
          Phthalate Pathway